poly(A) RNA polymerase, mitochondrial
KEGG ortholog K18060
Symbol: MTPAP
EC: 2.7.7.19

## Diseases
- Spastic ataxia (H01351)

## Functional classification
- KEGG Orthology (KO) > Brite Hierarchies > Protein families: genetic information processing > Mitochondrial biogenesis
- Enzymes > 2. Transferases > 2.7  Transferring phosphorus-containing groups > 2.7.7  Nucleotidyltransferases > 2.7.7.19  polynucleotide adenylyltransferase
- Mitochondrial biogenesis > Mitochondrial DNA transcription, translation, and replication factors > Mitochondrial transcription and translation factors > Other mitochondrial DNA transcription and translation factors

## Genes in model organisms
- Homo sapiens (human): MTPAP
- Mus musculus (house mouse): Mtpap
- Drosophila melanogaster (fruit fly): MTPAP
- Rattus norvegicus (rat): Mtpap
- Danio rerio (zebrafish): mtpap

## Cross-references
- GO: 0004652

## References
- Bai Y et al. Structural basis for dimerization and activity of human PAPD1, a noncanonical poly(A) polymerase. Mol Cell 41:311-20 (2011) doi:10.1016/j.molcel.2011.01.013
- Crosby AH et al. Defective mitochondrial mRNA maturation is associated with spastic ataxia. Am J Hum Genet 87:655-60 (2010) doi:10.1016/j.ajhg.2010.09.013
